Pathway figure: Components of the TLR signaling network frequently mutated in lymphoid neoplasms
Paper: Gain-of-Function Mutations in the Toll-Like Receptor Pathway: TPL2-Mediated ERK1/ERK2 MAPK Activation, a Path to Tumorigenesis in Lymphoid Neoplasms?. Simon Rousseau, et al. Front Cell Dev Biol. 2016;4:50. PMC4881378, F1
Text mining of the figure suggests these Homo sapiens genes: TLR5, TLR2, TLR6, MYD88, TIRAP, IRAK4, PELI2, TRAF6, TRAF3, CYLD, TAB2, TAB3, TAB1, ATF2, MYC
Text mining of the figure suggests these Mus musculus genes: Tlr5, Tlr2, Tlr6, Myd88, Tirap, Irak4, Peli2, Traf6, Traf3, Cyld, Tab2, Tab3, Tab1, Atf2, Myc

Caption: Components of the TLR signaling network frequently mutated in lymphoid neoplasms. The TLR signaling network is divided in three sections: upper network, which comprises sensors, core network that is common to MYD88-dependent signaling and downstream effector pathways. Gene products that are found frequently mutated in lymphoid neoplasms are highlighted in yellow (upper and core network) or green (downstream signaling effector pathways). In the core network, the gray circles represent ubiquitin chains linked via Lysine 63 and the pale yellow hexagons represent linear ubiquitin chains. A pathway comprising all 77 network components investigated can be found in Supplementary Figure .
